EC 1.8.5.1: glutathione dehydrogenase (ascorbate)

Reaction catalysed:
- L-dehydroascorbate + 2 glutathione = glutathione disulfide + L-ascorbate
Class: Oxidoreductases (EC 1.-.-.-) > Acting on a sulfur group of donors (EC 1.8.-.-) > With a quinone or similar compound as acceptor (EC 1.8.5.-)
Rhea reactions: L-dehydroascorbate + 2 glutathione = glutathione disulfide + L-ascorbate (RHEA:24424)

Swiss-Prot proteins (26 in 13 organisms):
- Aplysia californica (California sea hare): P81124
- Arabidopsis thaliana (Mouse-ear cress): DHAR1 (Q9FWR4), DHAR2 (Q9FRL8), DHAR3 (Q8LE52), DHAR4 (Q9FG59)
- Bos taurus (Bovine): CLIC1 (Q5E9B7)
- Caenorhabditis briggsae: gsto-2 (A8XT16)
- Caenorhabditis elegans: gsto-1 (P34345), gsto-2 (P34277)
- Homo sapiens (Human): CLIC1 (O00299), GSTO1 (P78417), GSTO2 (Q9H4Y5)
- Mus musculus (Mouse): Clic1 (Q9Z1Q5), Gsto1 (O09131), Gsto2 (Q8K2Q2)
- Oryctolagus cuniculus (Rabbit): CLIC1 (Q95MF9)
- Oryza sativa subsp. japonica (Rice): DHAR1 (Q65XA0), DHAR2 (Q67UK9)
- Rattus norvegicus (Rat): Clic1 (Q6MG61), Gsto1 (Q9Z339), Gsto2 (Q6AXV9)
- Saccharomyces cerevisiae (strain ATCC 204508 / S288c) (Baker's yeast): GTO1 (P48239), ECM4 (P36156)
- Schizosaccharomyces pombe (strain 972 / ATCC 24843) (Fission yeast): gst4 (O94524)
- Sus scrofa (Pig): CLIC1 (Q29238), GSTO1 (Q9N1F5)
